KIR2DS5
Organism: Homo sapiens
Protein name: Killer cell immunoglobulin-like receptor 2DS5

Ligands in cell-cell communication lists:
FLT4 (Vascular endothelial growth factor receptor 3): listed by Cellinker (via LIANA)
HLA-C (HLA class I histocompatibility antigen, C alpha chain): listed by Cellinker (via LIANA)
IGSF21 (Immunoglobulin superfamily member 21): listed by NicheNet v2